Reaction: PMF [side 1] + Leucyl-Leucyl-Tryptophan [side 1] = PMF [side 2] + Leucyl-Leucyl-Tryptophan [side 2]
Mass and charge balanced. Transport between compartments.
Compounds:
- PMF (MNXM01; mnx:PMF), H, charge 1, SMILES [H+]
- Leucyl-Leucyl-Tryptophan (MNXM744766; biggM:leuleutrp), C23H34N4O4, charge 0, SMILES CC(C)C[C@@H](N)C(=O)N[C@@H](CC(C)C)C(=O)N[C@H](CC1=CNC2=C1C=CC=C2)C(=O)O

The same reaction in each source database:
- BiGG: H+ [cytosol] + Leucyl-Leucyl-Tryptophan [cytosol] = H+ [extracellular] + Leucyl-Leucyl-Tryptophan [extracellular]

Names: Transport of LeuLeuTrp, Extracellular

Source identifiers: BiGG LEULEUTRPt
MetaNetX MNXR159168
